# hsa-miR-4476

Organism: Homo sapiens
Source: DIANA-TarBase

Experimentally supported targets (45):
DUSP2, SERINC5, GGA1, SSX2IP, GIGYF1, ARV1, ARRDC3, MCL1, SAMD8, SLC5A3, IDS, GAN, VMA21, RCOR3, AMER1, FEM1B, FAM217B, TBL1XR1, DSG2, ZNF709, ARID5B, ITSN2, LITAF, PTK2B, BLTP1,
AIRIM, MALT1, PRDM2, SLC23A2, ARHGAP1, PLXNB2, ICMT, TRAPPC10, SGK3, IL2RG, GTF3C4, TMTC3, NUP188, TM7SF3, CTSS, CNOT6, SLC71A2, MSMO1, LRRK2, BMI1
